# E2F6 (E2F transcription factor 6)

Organism: Homo sapiens
Source: TRRUST v2
Content: regulatory links found by sentence-based text mining and checked by hand

Repressed targets (3):
- APAF1 (apoptotic peptidase activating factor 1): PMID 17600109
- E2F1 (E2F transcription factor 1): PMID 18562691
- PCLAF (PCNA clamp associated factor): PMID 23593430

Targets, direction not stated (4):
- BRCA1 (BRCA1 DNA repair associated): PMID 19466541
- IL13 (interleukin 13): PMID 22981205
- BRD7 (bromodomain containing 7): PMID 16792505
- CYC1 (cytochrome c1): PMID 10998368
